MNXR162683: Siderophore Mediated Iron Acquisition: Staphyloferrin A export

Reaction: staphyloferrin A (MNXM1105062) [side 1] + H(+) (MNXM1) [side 2] + ADP (MNXM40333) [side 2] + phosphate (MNXM9) [side 2] = staphyloferrin A (MNXM1105062) [side 2] + ATP (MNXM3) [side 2] + H2O (WATER) [side 2]
Mass and charge balanced. Transport between compartments.
Compounds:
- staphyloferrin A (MNXM1105062; chebi:142973), C17H19N2O14, charge -5, SMILES O=C([O-])C[C@@](O)(CC(=O)NCCC[C@@H](NC(=O)C[C@@](O)(CC(=O)[O-])C(=O)[O-])C(=O)[O-])C(=O)[O-]
- H(+) (MNXM1; mnx:PROTON), H, charge 1, SMILES [H+]
- ADP (MNXM40333; chebi:456216), C10H12N5O10P2, charge -3, SMILES NC1=NC=NC2=C1N=CN2[C@@H]1O[C@H](COP(=O)([O-])OP(=O)([O-])[O-])[C@@H](O)[C@H]1O
- phosphate (MNXM9; chebi:43474), HO4P, charge -2, SMILES [H]OP(=O)([O-])[O-]
- ATP (MNXM3; chebi:30616), C10H12N5O13P3, charge -4, SMILES NC1=NC=NC2=C1N=CN2[C@@H]1O[C@H](COP(=O)([O-])OP(=O)([O-])OP(=O)([O-])[O-])[C@@H](O)[C@H]1O
- H2O (WATER; mnx:WATER), H2O, charge 0, SMILES [H]O[H]

The same reaction in each source database:
- BiGG SMIA1Eabc (Siderophore Mediated Iron Acquisition: Staphyloferrin A export): ADP C10H12N5O10P2 [cytosol] + H+ [cytosol] + Phosphate [cytosol] + Staphyloferrin A [extracellular] = ATP C10H12N5O13P3 [cytosol] + H2O H2O [cytosol] + Staphyloferrin A [cytosol]
